Relations of Homo sapiens ARHGAP23 in PhosphoSitePlus, through Pathway Commons

ARHGAP23 has its phosphorylation controlled by AURKB [PMID 22267324, 24719451].